One subsystem of Curated model of A. baumannii ATCC 19606 (BioModels MODEL2406250008), a genome-scale metabolic model of Acinetobacter baumannii ATCC 19606 = CIP 70.34 = JCM 6841: 1 reaction and 24 genes.

1. oxidation of pentadecanoic acid, EC 6.2.1.3, 1.3.99.-, 1.3.99.3, 1.3.99.13, 4.2.1.17, 1.1.1.35, 2.3.1.16, 2.3.1.9, 1.3.99.7
   Pentadecanoic acid + 7 CoA + 6 FAD + 6 NAD+ + ATP → 6 Acetyl-CoA + Propanoyl-CoA + 6 FADH2 + 6 NADH + AMP + Diphosphate  (cytoplasm)
   Genes: PROKKA_00477 and (PROKKA_03590 or PROKKA_02492 or PROKKA_00821) and PROKKA_02218 and (PROKKA_03336 or PROKKA_00914) and (PROKKA_02348 or PROKKA_01590 or PROKKA_03335) and (PROKKA_00996 or PROKKA_00568 or PROKKA_03338 or PROKKA_03672 or PROKKA_03728 or PROKKA_03089 or PROKKA_01638 or PROKKA_02023 or PROKKA_03742 or PROKKA_03721 or PROKKA_03671 or PROKKA_00204 or PROKKA_00821 or PROKKA_00997) and PROKKA_00822

Subsystem: Fatty acid metabolism (pentadecanoic acid